The AAA-ATPase, Bcs1 (Bcs1) Family (TC 3.A.28)

Transporter Classification Database family. Class 3: Primary Active Transporters; subclass 3.A: P-P-bond-hydrolysis-driven transporters. Superfamily: AAA-ATPase Superfamily.

The AAA-ATPase, Bcs1 (Bcs1) Family

The mitochondrial AAA-ATPase, Bcs1, mediates topogenesis of the Rieske protein, Rip1, a component of respiratory chains in bacteria, mitochondria, and chloroplasts (Wagener et al. 2011). The oligomeric AAA-ATPase, Bcs1, is involved in export of the folded Fe-S domain of Rip1 across the inner membrane and insertion of its transmembrane segment into an assembly intermediate of the cytochrome bc1 complex. Structural elements in Rip1 are required for recognition and export by as well as ATP-dependent lateral release from the AAA-ATPase. In bacteria and chloroplasts, Rip1 uses the Tat machinery for topogenesis; however, mitochondria have lost this machinery during evolution, and a member of the AAA-ATPase family has taken over its function (Wagener et al., 2011). Mutations in Bcs1 lead to different properties of the protein and different disease-related symptoms (Wagener and Neupert 2012). A conserved α-helix in Bcs1 is required for Respiratory Complex III maturation (Sawamura et al. 2014). Human BCS1 has been implicated in human mitochondrial disorders (e.g. Björnstad and Gracile syndromes) (Ostojić et al. 2014). The outer membrane AAA-ATPase of Arabidopsis thaliana, AtOM66, affects cell death and pathogen resistance (Zhang et al. 2014).

Kater et al. 2020 presented the structure of Saccharomyces cerevisiae Bcs1, an AAA-ATPase of the inner mitochondrial membrane. Bcs1 facilitates the translocation of the Rieske protein, Rip1, which requires folding and incorporation of a 2Fe-2S cluster before translocation and subsequent integration into the bc1 complex (TC# 3.D.3). Bcs1 assembles into an exclusively heptameric homo-oligomer, with each protomer consisting of an amphipathic transmembrane helix, a middle domain and an ATPase domain. Together they form two aqueous vestibules, the first being accessible from the mitochondrial matrix and the second positioned in the inner membrane, with both separated by the seal-forming middle domain. On the basis of this unique architecture, Kater et al. 2020 proposed an airlock-like translocation mechanism for folded Rip1.

Bcs1, a homo-heptameric transmembrane AAA-ATPase, facilitates folded Rieske iron-sulfur protein translocation across the inner mitochondrial membrane. Structures in different nucleotide states (ATPgammaS, ADP, apo) provide conformational snapshots of the enzyme. Using high-speed atomic force microscopy (HS-AFM) and line scanning (HS-AFM-LS), Pan et al. 2023 characterized single-molecule Bcs1 ATPase cycling. While the ATP conformation had an ~5600 ms lifetime, independent of the ATP-concentration, the ADP/apo conformation lifetime was ATP-concentration dependent and reached ~320 ms at a saturating ATP-concentration, giving a maximal turnover rate of 0.17 per second. Bcs1 ATPase cycle conformational changes occurr in concert. Pan et al. 2023 proposed that the transport mechanism involves opening the IMS gate through energetically costly straightening of the transmembrane helices, potentially driving rapid gate resealing. These results establish a concerted ATPase cycle mechanism in Bcs1, distinct from other AAA-ATPases that use a hand-over-hand mechanism.